MNXR206598: reaction in the MetaNetX namespace

Reaction: (6Z,9Z,12Z)-octadecatrienoyl-CoA + O2 = 2E,6Z,9Z,12Z-octadecatetraenoyl-CoA + H2O2
Mass and charge balanced.
Compounds:
- (6Z,9Z,12Z)-octadecatrienoyl-CoA (MNXM1104071; chebi:57363), C39H60N7O17P3S, charge -4, SMILES CCCCC/C=C\C/C=C\C/C=C\CCCCC(=O)SCCNC(=O)CCNC(=O)[C@H](O)C(C)(C)COP(=O)([O-])OP(=O)([O-])OC[C@H]1O[C@@H](N2C=NC3=C2N=CN=C3N)[C@H](O)[C@@H]1OP(=O)([O-])[O-]
- O2 (MNXM735438; chebi:15379), O2, charge 0, SMILES O=O
- 2E,6Z,9Z,12Z-octadecatetraenoyl-CoA (MNXM1560320; vmhM:CE2437), C39H58N7O17P3S, charge -4, SMILES CCCCCC=CCC=CCC=CCCC=CC(=O)SCCN=C([O-])CCN=C([O-])C(O)C(C)(C)COP(=O)(O)OP(=O)(O)OCC1OC(N2C=NC3=C(N)N=CN=C32)C(O)C1OP(=O)([O-])[O-]
- H2O2 (MNXM732620; chebi:16240), H2O2, charge 0, SMILES [H]OO[H]

The same reaction in each source database:
- VMH RE2997X: O2 + gamma-linolenoyl-CoA(4-) => Hydrogen peroxide + 2E,6Z,9Z,12Z-octadecatetraenoyl-CoA
